Kinetic measurements of one enzymatic reaction
Escherichia coli: 2-oxoglutarate reductase (EC 1.1.1.399), serA (P0A9T0). Source: A novel alpha-ketoglutarate reductase activity of the serA-encoded 3-phosphoglycerate dehydrogenase of Escherichia coli K-12 and its possible implications for human 2-hydroxyglutaric aciduria (PMID 8550422).
  - forward direction; recombinant; 37 °C; kcat/Km((S)-2-Hydroxyglutarate) 90 M^-1 s^-1, kcat 0.25 s^-1, concentration(NAD+) 0.001 M, Vmax 1.388e-06 mol s^-1 g^-1, Km((S)-2-Hydroxyglutarate) 0.0029 M, concentration(unknown compound) 0.07 mg/ml
  - forward direction; inhibited by Serine
Methanocaldococcus jannaschii: (R)-2-hydroxyacid dehydrogenase (EC 1.1.1.272), comC (Q58820). Source: Identification of an Archaeal 2-Hydroxy Acid Dehydrogenase Catalyzing Reactions Involved in Coenzyme Biosynthesis in Methanoarchaea (PMID 10850983).
  - forward direction; rate law Michaelis-Menten; recombinant; pH 9.5, 70 °C; concentration(NAD+) 0.001 M, Vmax 0.0001333 ± 6.667e-06 mol s^-1 g^-1, concentration((S)-2-Hydroxyglutarate) 0 to 0.008 M, Km((S)-2-Hydroxyglutarate) 0.00052 ± 7e-05 M, Vmax/Km((S)-2-Hydroxyglutarate) 250 s^-1 g^-1

Reaction: NAD+ + (S)-2-Hydroxyglutarate <-> NADH + H+ + 2-Oxoglutarate (SABIO-RK)
MetaNetX Reaction: MNXR152922
Rhea Reaction: 57173
MetaCyc Reaction: RXN-16701